Autosomal dominant intellectual developmental disorder
KEGG disease H00773
Also called: Autosomal dominant mental retardation
Category: Mental and behavioural disorder

Intellectual developmental disorder, formerly known as Mental retardation (MR), is a neurodevelopmental disorder characterized by low intelligence quotient (IQ) and deficits in adaptive behaviors. Most causative genes identified so far are either located on the X chromosome or are associated with an autosomal recessive mode of inheritance. Recently, a lot of genes associated with autosomal dominant mental retardation have been identified.

Genes
- (MRD1) MBD5 (methyl-CpG binding domain protein 5)
- (MRD2) DOCK8 (dedicator of cytokinesis 8)
- (MRD3) CDH15 (cadherin 15)
- (MRD4) KIRREL3 (kirre like nephrin family adhesion molecule 3)
- (MRD5) SYNGAP1 (synaptic Ras GTPase activating protein 1)
- (MRD6) GRIN2B (glutamate ionotropic receptor NMDA type subunit 2B)
- (MRD7) DYRK1A (dual specificity tyrosine phosphorylation regulated kinase 1A)
- (MRD8) GRIN1 (glutamate ionotropic receptor NMDA type subunit 1)
- (MRD9) KIF1A (kinesin family member 1A)
- (MRD10) CACNG2 (calcium voltage-gated channel auxiliary subunit gamma 2)
- (MRD11) EPB41L1 (erythrocyte membrane protein band 4.1 like 1)
- (MRD12) ARID1B (AT-rich interaction domain 1B)
- (MRD13) DYNC1H1 (dynein cytoplasmic 1 heavy chain 1)
- (MRD14) ARID1A (AT-rich interaction domain 1A)
- (MRD15) SMARCB1 (SWI/SNF related BAF chromatin remodeling complex subunit B1)
- (MRD16) SMARCA4 (SWI/SNF related BAF chromatin remodeling complex subunit ATPase 4)
- (MRD17) PACS1 (phosphofurin acidic cluster sorting protein 1)
- (MRD18) GATAD2B (GATA zinc finger domain containing 2B)
- (MRD19) CTNNB1 (catenin beta 1)
- (MRD20) MEF2C (myocyte enhancer factor 2C)
- (MRD21) CTCF (CCCTC-binding factor)
- (MRD22) ZBTB18 (zinc finger and BTB domain containing 18)
- (MRD23) SETD5 (SET domain containing 5)
- (MRD24) DEAF1 (DEAF1 transcription factor)
- (MRD25) AHDC1 (AT-hook DNA binding motif containing 1)
- (MRD26) AUTS2 (activator of transcription and developmental regulator AUTS2)
- (MRD27) SOX11 (SRY-box transcription factor 11)
- (MRD29) SETBP1 (SET binding protein 1)
- (MRD30) ZMYND11 (zinc finger MYND-type containing 11)
- (MRD31) PURA (purine rich element binding protein A)
- (MRD32) KAT6A (lysine acetyltransferase 6A)
- (MRD33) DPP6 (dipeptidyl peptidase like 6)
- (MRD34) COL4A3BP (ceramide transporter 1)
- (MRD35/HJS1) PPP2R5D (protein phosphatase 2 regulatory subunit B'delta)
- (MRD36/HJS2) PPP2R1A (protein phosphatase 2 scaffold subunit Aalpha)
- (MRD38) EEF1A2 (eukaryotic translation elongation factor 1 alpha 2)
- (MRD39) MYT1L (myelin transcription factor 1 like)
- (MRD40) CHAMP1 (chromosome alignment maintaining phosphoprotein 1)
- (MRD41) TBL1XR1 (TBL1X/Y related 1)
- (MRD42) GNB1 (G protein subunit beta 1)
- (MRD43) HIVEP2 (HIVEP zinc finger 2)
- (MRD44/63) TRIO (trio Rho guanine nucleotide exchange factor)
- (MRD45) CIC (capicua transcriptional repressor)
- (MRD46) KCNQ5 (potassium voltage-gated channel subfamily Q member 5)
- (MRD47) STAG1 (STAG1 cohesin complex component)
- (MRD48) RAC1 (Rac family small GTPase 1)
- (MRD50) NAA15 (N-alpha-acetyltransferase 15, NatA auxiliary subunit)
- (MRD51) KMT5B (lysine methyltransferase 5B)
- (MRD52) ASH1L (ASH1 like histone lysine methyltransferase)
- (MRD53) CAMK2A (calcium/calmodulin dependent protein kinase II alpha)
- (MRD54) CAMK2B (calcium/calmodulin dependent protein kinase II beta)
- (MRD55) NUS1 (NUS1 dehydrodolichyl diphosphate synthase subunit)
- (MRD56) CLTC (clathrin heavy chain)
- (MRD57) TLK2 (tousled like kinase 2)
- (MRD58) SET (SET nuclear proto-oncogene)
- (MRD59) CAMK2G (calcium/calmodulin dependent protein kinase II gamma)
- (MRD60) AP2M1 (adaptor related protein complex 2 subunit mu 1)
- (MRD61) MED13 (mediator complex subunit 13)
- (MRD62) DLG4 (discs large MAGUK scaffold protein 4)
- (MRD64) ZNF292 (zinc finger protein 292)
- (MRD65) KDM4B (lysine demethylase 4B)
- (MRD66) ATP2B1 (ATPase plasma membrane Ca2+ transporting 1)
- (MRD67) GRIA1 (glutamate ionotropic receptor AMPA type subunit 1)
- (MRD68) KMT2B (lysine methyltransferase 2B)
- (MRD69) LMAN2L (lectin, mannose binding 2 like)
- (MRD70) SETD2 (SET domain containing 2, histone lysine methyltransferase)
- (MRD71) RFX7 (regulatory factor X7)
- (MRD72) SRRM2 (serine/arginine repetitive matrix 2)
- (MRD73) TAF4 (TATA-box binding protein associated factor 4)
- (MRD74) HNRNPC (heterogeneous nuclear ribonucleoprotein C)
- (MRD75) DHX9 (DExH-box helicase 9)
- (MRD76) MARK2 (microtubule affinity regulating kinase 2)
- (MRD77) LRRC7 (leucine rich repeat containing 7)
- (MRD78) INTS6 (integrator complex subunit 6)

Pathways
- Cell cycle (hsa04110)
- Calcium signaling pathway (hsa04020)
- PI3K-Akt signaling pathway (hsa04151)
- Glutamatergic synapse (hsa04724)
- GABAergic synapse (hsa04727)
- Neuroactive ligand signaling (hsa04082)
- IGSF CAM signaling (hsa04517)
- Cadherin signaling (hsa04519)

Networks
- Chromosome cohesion and segregation (nt06512)
- Regulation of kinetochore-microtubule interactions (nt06515)
- Epigenetic regulation by Polycomb complexes (nt06523)
- Calcium signaling (nt06528)
- PI3K signaling (nt06530)
- Cytoskeleton in neurons (nt06541)
- Neuroactive ligand signaling (nt06544)
- IgSF CAM signaling (nt06546)
- Spliceosome (nt06547)
- Cadherin signaling (nt06549)
- Lysosome biogenesis (nt06550)

Subgroups
- Helsmoortel-van der Aa syndrome
- Houge-Janssens syndrome (HJS)
- Clark-Baraitser syndrome
- NESCAV syndrome (MRD9)

Classification
- Human diseases in ICD-11 classification > 06 Mental, behavioural or neurodevelopmental disorders > Neurodevelopmental disorders > 6A00  Disorders of intellectual development
- Pathway-based classification of diseases > Replication, repair and transcription > nt06547  Spliceosome
- Pathway-based classification of diseases > Replication, repair and transcription > nt06523  Epigenetic regulation by Polycomb complexes
- Pathway-based classification of diseases > Signal transduction > nt06530  PI3K signaling
- Pathway-based classification of diseases > Signal transduction > nt06528  Calcium signaling
- Pathway-based classification of diseases > Signal transduction > nt06544  Neuroactive ligand signaling
- Pathway-based classification of diseases > Cellular processes > nt06546  IgSF CAM signaling
- Pathway-based classification of diseases > Cellular processes > nt06549  Cadherin signaling
- Pathway-based classification of diseases > Cellular processes > nt06512  Chromosome cohesion and segregation
- Pathway-based classification of diseases > Cellular processes > nt06515  Regulation of kinetochore-microtubule interactions
- Pathway-based classification of diseases > Cellular processes > nt06550  Lysosome biogenesis
- Pathway-based classification of diseases > Cellular processes > nt06541  Cytoskeleton in neurons

Cross-references
- ICD-11: 6A00
- MeSH: C566947 C567241 C567240 C567234
- OMIM: 156200 614113 612580 612621 613970 614104 614254 614256 614257 614562 614563 614607 614608 614609 615009 615074 615075 613443 615502 612337 615761 615828 615829 615866 616078 616083 616158 616268 616311 616351 616393 616521 616579 616944 616973 616977 617061 617600 617601 617635 617751 617787 617788 617796 617798 617799 617831 617854 618050 618106 618522 618587 618009 618793 618825 619188 619320 619910 619927 619934 617863 620157 620330 620439 620450 620688 620988 621285 621415 621627

References
- Williams SR et al. Haploinsufficiency of MBD5 associated with a syndrome involving microcephaly, intellectual disabilities, severe speech impairment, and seizures. Eur J Hum Genet 18:436-41 (2010) PMID:19904302 [MRD1]
- Griggs BL et al. Dedicator of cytokinesis 8 is disrupted in two patients with mental retardation and developmental disabilities. Genomics 91:195-202 (2008) PMID:18060736 [MRD2]
- Bhalla K et al. Alterations in CDH15 and KIRREL3 in patients with mild to severe intellectual disability. Am J Hum Genet 83:703-13 (2008) PMID:19012874 [MRD3 MRD4]
- Hamdan FF et al. Mutations in SYNGAP1 in autosomal nonsyndromic mental retardation. N Engl J Med 360:599-605 (2009) PMID:19196676 [MRD5]
- Endele S et al. Mutations in GRIN2A and GRIN2B encoding regulatory subunits of NMDA receptors cause variable neurodevelopmental phenotypes. Nat Genet 42:1021-6 (2010) PMID:20890276 [MRD6]
- van Bon BW et al. Intragenic deletion in DYRK1A leads to mental retardation and primary microcephaly. Clin Genet 79:296-9 (2011) PMID:21294719 [MRD7]
- Hamdan FF et al. Excess of de novo deleterious mutations in genes associated with glutamatergic systems in nonsyndromic intellectual disability. Am J Hum Genet 88:306-16 (2011) PMID:21376300 [MRD8, MRD9, MRD10, MRD11]
- Tsurusaki Y et al. Mutations affecting components of the SWI/SNF complex cause Coffin-Siris syndrome. Nat Genet 44:376-8 (2012) PMID:22426308 [MRD12, MRD14, MRD15, MRD16]
- Willemsen MH et al. Mutations in DYNC1H1 cause severe intellectual disability with neuronal migration defects. J Med Genet 49:179-83 (2012) PMID:22368300 [MRD13]
- Schuurs-Hoeijmakers JH et al. Recurrent de novo mutations in PACS1 cause defective cranial-neural-crest migration and define a recognizable intellectual-disability syndrome. Am J Hum Genet 91:1122-7 (2012) PMID:23159249 [MRD17]
- Willemsen MH et al. GATAD2B loss-of-function mutations cause a recognisable syndrome with intellectual disability and are associated with learning deficits and synaptic undergrowth in Drosophila. J Med Genet 50:507-14 (2013) PMID:23644463 [MRD18]
- de Ligt J et al. Diagnostic exome sequencing in persons with severe intellectual disability. N Engl J Med 367:1921-9 (2012) PMID:23033978 [MRD19 MRD67]
- Zweier M et al. Mutations in MEF2C from the 5q14.3q15 microdeletion syndrome region are a frequent cause of severe mental retardation and diminish MECP2 and CDKL5 expression. Hum Mutat 31:722-33 (2010) PMID:20513142 [MRD20]
- Gregor A et al. De novo mutations in the genome organizer CTCF cause intellectual disability. Am J Hum Genet 93:124-31 (2013) PMID:23746550 [MRD21]
- Ballif BC et al. High-resolution array CGH defines critical regions and candidate genes for microcephaly, abnormalities of the corpus callosum, and seizure phenotypes in patients with microdeletions of 1q43q44. Hum Genet 131:145-56 (2012) PMID:21800092 [MRD22]
- Grozeva D et al. De novo loss-of-function mutations in SETD5, encoding a methyltransferase in a 3p25 microdeletion syndrome critical region, cause intellectual disability. Am J Hum Genet 94:618-24 (2014) PMID:24680889 [MRD23]
- Vissers LE et al. A de novo paradigm for mental retardation. Nat Genet 42:1109-12 (2010) PMID:21076407 [MRD24]
- Xia F et al. De novo truncating mutations in AHDC1 in individuals with syndromic expressive language delay, hypotonia, and sleep apnea. Am J Hum Genet 94:784-9 (2014) PMID:24791903 [MRD25]
- Beunders G et al. Exonic deletions in AUTS2 cause a syndromic form of intellectual disability and suggest a critical role for the C terminus. Am J Hum Genet 92:210-20 (2013) PMID:23332918 [MRD26]
- Tsurusaki Y et al. De novo SOX11 mutations cause Coffin-Siris syndrome. Nat Commun 5:4011 (2014) PMID:24886874 [MRD27]
- Coe BP et al. Refining analyses of copy number variation identifies specific genes associated with developmental delay. Nat Genet 46:1063-71 (2014) PMID:25217958 [MRD29 MRD30]
- Lalani SR et al. Mutations in PURA cause profound neonatal hypotonia, seizures, and encephalopathy in 5q31.3 microdeletion syndrome. Am J Hum Genet 95:579-83 (2014) PMID:25439098 [MRD31]
- Tham E et al. Dominant mutations in KAT6A cause intellectual disability with recognizable syndromic features. Am J Hum Genet 96:507-13 (2015) PMID:25728777 [MRD32]
- Liao C et al. Loss-of-function variation in the DPP6 gene is associated with autosomal dominant microcephaly and mental retardation. Eur J Med Genet 56:484-9 (2013) PMID:23832105 [MRD33]
- Large-scale discovery of novel genetic causes of developmental disorders. Nature 519:223-8 (2015) PMID:25533962 [MRD34 MRD35 MRD36 MRD40]
- Nakajima J et al. De novo EEF1A2 mutations in patients with characteristic facial features, intellectual disability, autistic behaviors and epilepsy. Clin Genet 87:356-61 (2015) PMID:24697219 [MRD38]
- De Rocker N et al. Refinement of the critical 2p25.3 deletion region: the role of MYT1L in intellectual disability and obesity. Genet Med 17:460-6 (2015) PMID:25232846 [MRD39]
- Saitsu H et al. A girl with West syndrome and autistic features harboring a de novo TBL1XR1 mutation. J Hum Genet 59:581-3 (2014) PMID:25102098 [MRD41]
- Petrovski S et al. Germline De Novo Mutations in GNB1 Cause Severe Neurodevelopmental Disability, Hypotonia, and Seizures. Am J Hum Genet 98:1001-10 (2016) PMID:27108799 [MRD42]
- Rauch A et al. Range of genetic mutations associated with severe non-syndromic sporadic intellectual disability: an exome sequencing study. Lancet 380:1674-82 (2012) PMID:23020937 [MRD43]
- Ba W et al. TRIO loss of function is associated with mild intellectual disability and affects dendritic branching and synapse function. Hum Mol Genet 25:892-902 (2016) PMID:26721934 [MRD44]
- Lu HC et al. Disruption of the ATXN1-CIC complex causes a spectrum of neurobehavioral phenotypes in mice and humans. Nat Genet 49:527-536 (2017) PMID:28288114 [MRD45]
- Lehman A et al. Loss-of-Function and Gain-of-Function Mutations in KCNQ5 Cause Intellectual Disability or Epileptic Encephalopathy. Am J Hum Genet 101:65-74 (2017) PMID:28669405 [MRD46]
- Lehalle D et al. STAG1 mutations cause a novel cohesinopathy characterised by unspecific syndromic intellectual disability. J Med Genet 54:479-488 (2017) PMID:28119487 [MRD47]
- Reijnders MRF et al. RAC1 Missense Mutations in Developmental Disorders with Diverse Phenotypes. Am J Hum Genet 101:466-477 (2017) PMID:28886345 [MRD48]
- Lelieveld SH et al. Meta-analysis of 2,104 trios provides support for 10 new genes for intellectual disability. Nat Neurosci 19:1194-6 (2016) PMID:27479843 [MRD49 MRD57 MRD62]
- Stessman HA et al. Targeted sequencing identifies 91 neurodevelopmental-disorder risk genes with autism and developmental-disability biases. Nat Genet 49:515-526 (2017) PMID:28191889 [MRD50 MRD51 MRD52]
- Kury S et al. De Novo Mutations in Protein Kinase Genes CAMK2A and CAMK2B Cause Intellectual Disability. Am J Hum Genet 101:768-788 (2017) PMID:29100089 [MRD53 MRD54]
- Hamdan FF et al. High Rate of Recurrent De Novo Mutations in Developmental and Epileptic Encephalopathies. Am J Hum Genet 101:664-685 (2017) PMID:29100083 [MRD55 MRD56]
- Stevens SJC et al. De novo mutations in the SET nuclear proto-oncogene, encoding a component of the inhibitor of histone acetyltransferases (INHAT) complex in patients with  nonsyndromic intellectual disability. Hum Mutat 39:1014-1023 (2018) PMID:29688601 [MRD58]
- Proietti Onori M et al. The intellectual disability-associated CAMK2G p.Arg292Pro mutation acts as a pathogenic gain-of-function. Hum Mutat 39:2008-2024 (2018) PMID:30184290 [MRD59]
- Helbig I et al. A Recurrent Missense Variant in AP2M1 Impairs Clathrin-Mediated Endocytosis and Causes Developmental and Epileptic Encephalopathy. Am J Hum Genet 104:1060-1072 (2019) PMID:31104773 [MRD60]
- Snijders Blok L et al. De novo mutations in MED13, a component of the Mediator complex, are associated with a novel neurodevelopmental disorder. Hum Genet 137:375-388 (2018) PMID:29740699 [MRD61]
- Barbosa S et al. Opposite Modulation of RAC1 by Mutations in TRIO Is Associated with Distinct, Domain-Specific Neurodevelopmental Disorders. Am J Hum Genet 106:338-355 (2020) PMID:32109419 [MRD63]
- Mirzaa GM et al. De novo and inherited variants in ZNF292 underlie a neurodevelopmental disorder with features of autism spectrum disorder. Genet Med 22:538-546 (2020) PMID:31723249 [MRD64]
- Duncan AR et al. Heterozygous Variants in KDM4B Lead to Global Developmental Delay and Neuroanatomical Defects. Am J Hum Genet 107:1170-1177 (2020) PMID:33232677 [MRD65]
- Rahimi MJ et al. De novo variants in ATP2B1 lead to neurodevelopmental delay. Am J Hum Genet 109:944-952 (2022) PMID:35358416 [MRD66]
- Faundes V et al. Histone Lysine Methylases and Demethylases in the Landscape of Human Developmental Disorders. Am J Hum Genet 102:175-187 (2018) PMID:29276005 [MRD68]
- Alkhater RA et al. Dominant LMAN2L mutation causes intellectual disability with remitting epilepsy. Ann Clin Transl Neurol 6:807-811 (2019) PMID:31020005 [MRD69]
- Rabin R et al. Genotype-phenotype correlation at codon 1740 of SETD2. Am J Med Genet A 182:2037-2048 (2020) PMID:32710489 [MRD70]
- Harris HK et al. Disruption of RFX family transcription factors causes autism, attention-deficit/hyperactivity disorder, intellectual disability, and  dysregulated behavior. Genet Med 23:1028-1040 (2021) PMID:33658631 [MRD71]
- Cuinat S et al. Loss-of-function variants in SRRM2 cause a neurodevelopmental disorder. Genet Med 24:1774-1780 (2022) PMID:35567594 [MRD72]
- Janssen BDE et al. De novo putative loss-of-function variants in TAF4 are associated with a neuro-developmental disorder. Hum Mutat 43:1844-1851 (2022) PMID:35904126 [MRD73]
- Niggl E et al. HNRNPC haploinsufficiency affects alternative splicing of intellectual disability-associated genes and causes a neurodevelopmental disorder. Am J Hum Genet 110:1414-1435 (2023) PMID:37541189 [MRD74]
- Yamada M et al. Heterozygous loss-of-function DHX9 variants are associated with neurodevelopmental disorders: Human genetic and experimental evidences. Eur J Med Genet 66:104804 (2023) PMID:37369308 [MRD75]
- Gong M et al. MARK2 variants cause autism spectrum disorder via the downregulation of WNT/beta-catenin signaling pathway. Am J Hum Genet 111:2392-2410 (2024) PMID:39419027 [MRD76]
- Willim J et al. Variants in LRRC7 lead to intellectual disability, autism, aggression and abnormal eating behaviors. Nat Commun 15:7909 (2024) PMID:39256359 [MRD77]
- Peng X et al. Disrupting integrator complex subunit INTS6 causes neurodevelopmental disorders and impairs neurogenesis and synapse development. J Clin Invest 135:191729 (2025) PMID:40966122 [MRD78]
